Regulon: T-box(Thr) regulon
Species: Clostridium bartlettii DSM 16795
Database: RegPrecise 3
Biological process: Amino acid metabolism
Effector: Thr-tRNA
Regulator family: RF00230
Regulog: T-box(Thr) - Clostridiaceae
Regulator type: RNA regulatory element
Size: 1 genes in 1 operons
Method: comparative genomics reconstruction; positions are relative to the first gene's start codon

Regulated operons:
- thrZ. Element: TATAATTGCGATGAA... at -304 (score 107.6). Genes: thrZ (CLOBAR_01310): Threonyl-tRNA synthetase (EC 6.1.1.3).
